HPGDS: pathway-derived functional interactions
Reactome functional interaction network. Organism: Homo sapiens.

HPGDS is acted on by [expression control] POU2F1, TFAP2A.